N-((2,2-dimethyl-2,3-dihydrobenzofuran-7-yloxy)ethyl)-3-(cyclopent-1-enyl)benzylamine
Rattus norvegicus, Comparative Toxicogenomics Database, MeSH C518313

N-((2,2-dimethyl-2,3-dihydrobenzofuran-7-yloxy)ethyl)-3-(cyclopent-1-enyl)benzylamine results in increased expression of mRNA:
- Arc, Egr1, Fos, Fosb, Junb, Nr4a1, Nr4a3 (PMID 19695244)

Interactions in context:
- N-((2,2-dimethyl-2,3-dihydrobenzofuran-7-yloxy)ethyl)-3-(cyclopent-1-enyl)benzylamine binds to and results in decreased activity of DRD2 protein (PMID 17300168, 19695244)
- N-(2-(4-(2-methoxyphenyl)-1-piperazinyl)ethyl)-N-(2-pyridinyl)cyclohexanecarboxamide promotes the reaction [N-((2,2-dimethyl-2,3-dihydrobenzofuran-7-yloxy)ethyl)-3-(cyclopent-1-enyl)benzylamine results in increased expression of FOSB mRNA] (PMID 19695244)
- N-((2,2-dimethyl-2,3-dihydrobenzofuran-7-yloxy)ethyl)-3-(cyclopent-1-enyl)benzylamine binds to and results in increased activity of HTR1A protein (PMID 19695244)
